Compound: Arnebinol
KEGG compound C09917

Properties:
- Formula: C16H20O2
- Exact mass: 244.1463
- Mol weight: 244.33

Cross-references:
- CAS: 87064-17-3
- PubChem: 12103
- KNApSAcK: C00002979
- NIKKAJI: J440.104B
